Curated chemical-gene interactions, Comparative Toxicogenomics Database
Organism: Rattus norvegicus

The compound results in increased expression of mRNA:
- Avpr1a, Blvra, Camkk1, Ca3, Cdc25a, Cdkn1b, Crlf3, Cryab, Ccn2, Cyp11b2, Cyp2c22, Cyp2e1, Cyp2f4, Cyp3a23-3a1, Cyp51, Dhcr7, Dnaja1, Dpp4, Dusp6, Ebf1, Eif2s1, Fabp5, G3bp1, Gclm, Gsta2, Gsta3, Gstm5, Gstt1, Hsd11b1, Hspb3, Mgp, Mgst1, Mmp2, Nr3c2, Nudt1, Olr59, P2rx1, P2rx4, Pak1, Pawr, Pgrmc1, Plk1, Prdx2, Prdx6, Psmc5, Psmd4, Ptpn2, Rnh1, Slc10a1, Slc17a7, Slc29a1, Stk39, Tcp1, Tmsb10, Ubb, Vps33b, Wt1 (PMID 36683727)

The compound results in decreased expression of mRNA:
- Apoa4, C3, Cdk1, Ctcf, Cyp3a9, Cyp4b1, Dnmt1, Dnmt3a, Igf1, Mt1a (PMID 36683727)

Effects on cell and tissue processes:
- the compound results in increased protein glutathionylation, in Liver (PMID 36683727)

Compound: chromated copper arsenate (MeSH C040890)
